MNXR165224: reaction in the MetaNetX namespace

Reaction: an [arsenate reductase]-L-cysteine (MNXM1089677) + H(+) (MNXM1) + arsenite (MNXM739272) = S-arsorososulfanethiol-[arsenate reductase] (MNXM743790) + 2 H2O (WATER)
Mass and charge balanced.
Compounds:
- an [arsenate reductase]-L-cysteine (MNXM1089677; metacycM:Arsenate-Reductase-Cysteines), C3H5NOS*2, charge 0, SMILES [*]N[C@@H](CS)C([*])=O
- H(+) (MNXM1; mnx:PROTON), H, charge 1, SMILES [H+]
- arsenite (MNXM739272; chebi:29242), H2AsO3, charge -1, SMILES [H]O[As]([O-])O[H]
- S-arsorososulfanethiol-[arsenate reductase] (MNXM743790; metacycM:ArsC-S-As-OH), C3H4AsNO2S*2, charge 0, SMILES [*]N[C@@H](CS[As]=O)C([*])=O
- H2O (WATER; mnx:WATER), H2O, charge 0, SMILES [H]O[H]

The same reaction in each source database:
- MetaCyc RXN-21027: S-arsorososulfanethiol-[arsenate reductase] + 2 H2O => an [arsenate reductase]-L-cysteine + arsenite + H+
